Pathway: lipopolysaccharide biosynthesis
Organism: Pseudomonas savastanoi pv. phaseolicola (strain 1448A / Race 6) (Pseudomonas syringae pv. phaseolicola (strain 1448A / Race 6))

Class: Bacterial outer membrane biogenesis

Member: Bifunctional polymyxin resistance protein ArnA, gene arnA (PSPPH_2804), UniProt Q48HZ1, EC 2.1.2.13, 1.1.1.305
  UDP-alpha-D-glucuronate + NAD(+) = UDP-beta-L-threo-pentopyranos-4-ulose + CO2 + NADH [RHEA:24702]
  UDP-4-amino-4-deoxy-beta-L-arabinose + (6R)-10-formyltetrahydrofolate = UDP-4-deoxy-4-formamido-beta-L-arabinose + (6S)-5,6,7,8-tetrahydrofolate + H(+) [RHEA:24706]
  Evidence for the pathway: by sequence model
Member: Undecaprenyl-phosphate 4-deoxy-4-formamido-L-arabinose transferase, gene arnC (PSPPH_2803), UniProt Q48HZ2, EC 2.4.2.53
  UDP-4-deoxy-4-formamido-beta-L-arabinose + di-trans,octa-cis-undecaprenyl phosphate = 4-deoxy-4-formamido-alpha-L-arabinopyranosyl di-trans,octa-cis-undecaprenyl phosphate + UDP [RHEA:27722]
  Location: Cell inner membrane; Multi-pass membrane protein
  Function: Catalyzes the transfer of 4-deoxy-4-formamido-L-arabinose from UDP to undecaprenyl phosphate. The modified arabinose is attached to lipid A and is required for resistance to polymyxin and cationic antimicrobial peptides.
  Evidence for the pathway: by sequence model
Member: Probable 4-deoxy-4-formamido-L-arabinose-phosphoundecaprenol deformylase ArnD, gene arnD (PSPPH_2805), UniProt Q48HZ0, EC 3.5.1.n3
  4-deoxy-4-formamido-alpha-L-arabinopyranosyl di-trans,octa-cis-undecaprenyl phosphate + H2O = 4-amino-4-deoxy-alpha-L-arabinopyranosyl di-trans,octa-cis-undecaprenyl phosphate + formate [RHEA:27734]
  Function: Catalyzes the deformylation of 4-deoxy-4-formamido-L-arabinose-phosphoundecaprenol to 4-amino-4-deoxy-L-arabinose-phosphoundecaprenol. The modified arabinose is attached to lipid A and is required for resistance to polymyxin and cationic antimicrobial peptides.
  Evidence for the pathway: by sequence model
Member: Probable 4-amino-4-deoxy-L-arabinose-phosphoundecaprenol flippase subunit ArnE, gene arnE (PSPPH_2807), UniProt Q48HY8
  Location: Cell inner membrane; Multi-pass membrane protein
  Function: Translocates 4-amino-4-deoxy-L-arabinose-phosphoundecaprenol (alpha-L-Ara4N-phosphoundecaprenol) from the cytoplasmic to the periplasmic side of the inner membrane.
  Evidence for the pathway: by sequence model
Member: Probable 4-amino-4-deoxy-L-arabinose-phosphoundecaprenol flippase subunit ArnF, gene arnF (PSPPH_2808), UniProt Q48HY7
  Location: Cell inner membrane; Multi-pass membrane protein
  Function: Translocates 4-amino-4-deoxy-L-arabinose-phosphoundecaprenol (alpha-L-Ara4N-phosphoundecaprenol) from the cytoplasmic to the periplasmic side of the inner membrane.
  Evidence for the pathway: by sequence model
Member: 2-dehydro-3-deoxyphosphooctonate aldolase, gene kdsA (PSPPH_3821), UniProt Q48F78, EC 2.5.1.55
  D-arabinose 5-phosphate + phosphoenolpyruvate + H2O = 3-deoxy-alpha-D-manno-2-octulosonate-8-phosphate + phosphate [RHEA:14053]
  Location: Cytoplasm
  Evidence for the pathway: by sequence model
Member: 3-deoxy-manno-octulosonate cytidylyltransferase, gene kdsB (PSPPH_1630), UniProt Q48L52, EC 2.7.7.38
  3-deoxy-alpha-D-manno-oct-2-ulosonate + CTP = CMP-3-deoxy-beta-D-manno-octulosonate + diphosphate [RHEA:23448]
  Location: Cytoplasm
  Evidence for the pathway: by sequence model
